MNXR166436: quinoline 2-oxidoreductase

Reaction: 6-hydroxyquinolin-2(1H)-one (MNXM1100428) + AH2 (MNXM1105763) = A (MNXM35) + quinolin-6-ol (MNXM7729) + H2O (WATER)
Not balanced or not checked.
Compounds:
- 6-hydroxyquinolin-2(1H)-one (MNXM1100428; chebi:48996), C9H7NO2, charge 0, SMILES O=C1C=CC2=CC(O)=CC=C2N1
- AH2 (MNXM1105763; chebi:17499), H4*, charge 0, SMILES [H][*]([H])([H])[H]
- A (MNXM35; chebi:13193), H4*, charge 0, SMILES [H][*]([H])([H])[H]
- quinolin-6-ol (MNXM7729; chebi:48994), C9H7NO, charge 0, SMILES OC1=CC=C2N=CC=CC2=C1
- H2O (WATER; mnx:WATER), H2O, charge 0, SMILES [H]O[H]
EC numbers: 1.3.99.17 (quinoline 2-oxidoreductase)

The same reaction in each source database:
- Rhea 25916: quinolin-6-ol + A + H2O = 6-hydroxyquinolin-2(1H)-one + AH2
